PRDX6, peroxiredoxin 6 (Homo sapiens)

Lipid-related gene in the LIPID MAPS Proteome Database (LMP001732). Gene ID 9588. UniProt P30041.

Synonyms: 1-Cys; AOP2; HEL-S-128m; NSGPx; PRX; aiPLA2; p29
Map Location: 1q25.1
EC Number: 1.11.1.15
Summary: The protein encoded by this gene is a member of the thiol-specific antioxidant protein family. This protein is a bifunctional enzyme with two distinct active sites. It is involved in redox regulation of the cell; it can reduce H(2)O(2) and short chain organic, fatty acid, and phospholipid hydroperoxides. It may play a role in the regulation of phospholipid turnover as well as in protection against oxidative injury. [provided by RefSeq, Jul 2008]
Catalytic Activity: 2 glutathione + H(2)O(2) = glutathione disulfide + 2 H(2)O.
Catalytic Activity: 2 R'-SH + ROOH = R'-S-S-R' + H(2)O + ROH.
Function: Involved in redox regulation of the cell. Can reduce H(2)O(2) and short chain organic, fatty acid, and phospholipid hydroperoxides. May play a role in the regulation of phospholipid turnover as well as in protection against oxidative injury.
Similarity: Belongs to the AhpC/TSA family. Rehydrin subfamily.
Similarity: Contains 1 thioredoxin domain. {ECO
Subcellular Location: Cytoplasm {ECO
Subunit: Homotetramer. Interacts with GSTP1; mediates PRDX6 glutathionylation and regeneration. May interact with HTR2A (By similarity). Interacts with APEX1 and STH. May interact with FAM168B. {ECO
KEGG pathways: Metabolic pathways; Phenylalanine metabolism
Reactome pathways: Cellular responses to stress; Detoxification of Reactive Oxygen Species
GO function: antioxidant activity (NAS); glutathione peroxidase activity (IEA); peroxiredoxin activity (IEA); phospholipase A2 activity (IDA)
GO process: hydrogen peroxide catabolic process (IEA); phospholipid catabolic process (IDA); response to oxidative stress (IDA)
GO component: cytoplasm (IDA); cytoplasmic vesicle (IEA); cytosol (NAS); extracellular space (IDA); extracellular vesicular exosome (IDA); lysosome (IEA); membrane (IDA)
Domains: Alkyl hydroperoxide reductase subunit C/ Thiol specific antioxidant; Peroxiredoxin, AhpC-type; Peroxiredoxin, C-terminal; Thioredoxin-like fold